RHEA:20473: (R)-lipoyl-5'-AMP + L-lysyl-[lipoyl-carrier protein] = N(6)-[(R)-lipoyl]-L-lysyl-[lipoyl-carrier protein] + AMP + 2 H(+)

Left side:
- (R)-lipoyl-5'-AMP [(R)-lipoyl-AMP(1−)]: CHEBI:83091; formula C18H25N5O8PS2, charge -1; SMILES Nc1ncnc2c1ncn2[C@@H]1O[C@H](COP(=O)([O-])OC(=O)CCCC[C@@H]2CCSS2)[C@@H](O)[C@H]1O
- L-lysyl-[lipoyl-carrier protein]: GENERIC:10500; reactive part L-lysine residue (CHEBI:29969)
Right side:
- N(6)-[(R)-lipoyl]-L-lysyl-[lipoyl-carrier protein]: GENERIC:10502; reactive part N(6)-[(R)-lipoyl]-L-lysine residue (CHEBI:83099)
- AMP [adenosine 5'-monophosphate(2−)]: CHEBI:456215; formula C10H12N5O7P, charge -2; SMILES Nc1ncnc2c1ncn2[C@@H]1O[C@H](COP(=O)([O-])[O-])[C@@H](O)[C@H]1O
- 2 x H(+) [hydron]: CHEBI:15378; formula H, charge 1; SMILES [H+]
Reaction SMILES (left to right): NC1=NC=NC2=C1N=CN2[C@@H]1O[C@H](COP(=O)([O-])OC(=O)CCCC[C@@H]2CCSS2)[C@@H](O)[C@H]1O.*N[C@@H](CCCC[NH3+])C(*)=O>>*N[C@@H](CCCCNC(=O)CCCC[C@@H]1CCSS1)C(*)=O.NC1=NC=NC2=C1N=CN2[C@@H]1O[C@H](COP(=O)([O-])[O-])[C@@H](O)[C@H]1O.[H+].[H+]
Status: approved, chemically balanced.
Gene Ontology function: GO:0017118 lipoyltransferase activity
Cross-references: EcoCyc RXN-8655; MetaCyc RXN-8655; KEGG R07771
Comment: RHEA:20473 part of RHEA:49288

Enzymes curated in Swiss-Prot (3 proteins, 3 organisms):
- Bos taurus (Bovine): LIPT1, Lipoyl amidotransferase LIPT1, mitochondrial (O46419; experimental; PMID:17570395, PMID:8206978)
- Homo sapiens (Human): LIPT1, Lipoyl amidotransferase LIPT1, mitochondrial (Q9Y234; by similarity)
- Mus musculus (Mouse): Lipt1, Lipoyl amidotransferase LIPT1, mitochondrial (Q8VCM4; by similarity)

Literature: PMID:7639702, PMID:14700636, PMID:17570395, PMID:16141198, PMID:16043486
